Biosynthesis of S-layer glycan in Aneurinibacillus thermoaerophilus

Organism: Aneurinibacillus thermoaerophilus (NCBI taxon 143495)
Biosynthetic class: saccharide
Locus: AY442352.1
Annotation: completeness unknown, quality questionable.

Compounds
- S-layer glycan

Genes, in cluster order
- wscA (AAS55709.1): putative S-layer associated protein
- wscC (AAS55710.1): putative transcriptional regulator
- gmd (AAS55711.1): GDP-mannose 4,6-dehydratase. predicted role: biosynthetic, additional; domains RmlD_sub_bind; EC 4.2.1.47
- rmd (AAS55712.1): GDP-6-deoxy-D-lyxo-4-hexulose reductase. predicted role: biosynthetic, additional; domains RmlD_sub_bind, Polysacc_synt_2
- wzm (AAS55713.1): ABC-transporter protein
- wzt (AAS55714.1): ATP-binding protein. predicted role: transport
- wscD (AAS55715.1): putative methyltransferase
- wscE (AAS55716.1): putative glycosyltransferase. predicted role: biosynthetic, additional; domains Glycos_transf_1
- wscF (AAS55717.1): putative hexosyltransferase. predicted role: biosynthetic, additional; domains Glycos_transf_1
- AAS55718.1: putative transposase
- wscG (AAS55719.1): putative integral membrane protein
- fdtA (AAS55720.1): dTDP-6-deoxy-3,4-keto-hexulose isomerase
- fdtC (AAS55721.1): dTDP-D-Fucp3N acetylase. predicted role: biosynthetic, additional
- fdtB (AAS55722.1): dTDP-6-deoxy-D-xylo-hex-3-ulose aminase. predicted role: biosynthetic, additional; domain order Aminotran_1_2
- wscH (AAS55723.1): putative glycosyltransferase. predicted role: biosynthetic, additional; domains Glycos_transf_2
- wscI (AAS55724.1): putative integral membrane GtrA-like protein
- rmlA (AAS55725.1): glucose-1-phosphate thymidyltransferase. predicted role: biosynthetic, additional; domains NTP_transf_3; EC 2.7.7.24
- rmlB (AAS55726.1): dTDP-glucose 4,6-dehydratase. predicted role: biosynthetic, additional; domain order NAD_binding_4; EC 4.2.1.46
- AAS55727.1: putative transposase. predicted role: other
- AAS55728.1: putative transposase. predicted role: other
- manC (AAS55729.1): mannose-1-phosphate guanylyltransferase. predicted role: biosynthetic, additional; domains MannoseP_isomer; EC 2.7.7.13
- wscJ (AAS55730.1): putative mannosyltransferase. predicted role: biosynthetic, additional; domains Glycos_transf_1
- wscK (AAS55731.1): putative glycosyltransferase. predicted role: biosynthetic, additional; domains Glycos_transf_1
- wscL (AAS55732.1): putative mannosyltransferase

References: PMID 11096116, PMID 12740380, PMID 15316277, PMID 15044388, PMID 18336801